Organism: Staphylococcus aureus (strain USA300)

Member: Thymidylate synthase, gene thyA (SAUSA300_1320), UniProt Q2FH11, EC 2.1.1.45
  dUMP + (6R)-5,10-methylene-5,6,7,8-tetrahydrofolate = 7,8-dihydrofolate + dTMP [RHEA:12104]
  Location: Cytoplasm
  Function: Catalyzes the reductive methylation of 2'-deoxyuridine-5'-monophosphate (dUMP) to 2'-deoxythymidine-5'-monophosphate (dTMP) while utilizing 5,10-methylenetetrahydrofolate (mTHF) as the methyl donor and reductant in the reaction, yielding dihydrofolate (DHF) as a by-product. This enzymatic reaction provides an intracellular de novo source of dTMP, an essential precursor for DNA biosynthesis.
  Evidence for the pathway: by sequence model

Pathway: dTTP biosynthesis (pyrimidine metabolism) in Staphylococcus aureus (strain USA300).
